Protein pupylation in Streptomyces griseus subsp. griseus (strain JCM 4626 / CBS 651.72 / NBRC 13350 / KCC S-0626 / ISP 5235)

Class: Protein modification

Member: Pup--protein ligase, gene pafA (SGR_5863), UniProt B1W310, EC 6.3.1.19
  ATP + [prokaryotic ubiquitin-like protein]-L-glutamate + [protein]-L-lysine = ADP + phosphate + N(6)-([prokaryotic ubiquitin-like protein]-gamma-L-glutamyl)-[protein]-L-lysine.
  Evidence for the pathway: by sequence model
